viridicatumtoxin biosynthesis

Organisms with evidence: Penicillium aethiopicum, Saccharomyces cerevisiae, Homo sapiens, Hevea brasiliensis, Arabidopsis thaliana, Methanothermobacter marburgensis str. Marburg, Mentha x piperita, Capsicum annuum, Artemisia annua, Escherichia coli str. K-12 substr. MG1655, Ips pini, Clarkia breweri, Aspergillus stellatus
Source: MetaCyc
The source copy stores no step order; order and directions below are inferred from shared metabolites.

Reaction steps:
1. malonamate + ATP + coenzyme A => malonamoyl-CoA + AMP + diphosphate (EC 6.2.1.-; RXN-16576)
   enzyme: malonamate-CoA ligase [Penicillium aethiopicum], encoded by VrtB (D7PHZ3)
2. malonamoyl-CoA + 8 malonyl-CoA + a soluble [acyl-carrier protein] + 8 H+ => a 4-(3-acetyl-2,5,7,10-tetrahydroxy-4-oxo-3-hydroanthracen-2-yl)-3-oxobutanamyl-[acp] + 9 coenzyme A + 8 CO2 + 2 H2O (EC 2.3.1.-; RXN-16577)
   enzyme: 4-(3-acetyl-2,5,7,10-tetrahydroxy-4-oxo-3-hydroanthracen-2-yl)-3-oxobutanamide-ACP synthase [Penicillium aethiopicum], encoded by VrtA (D7PHZ2)
   follows step 3
3. a 4-(3-acetyl-2,5,7,10-tetrahydroxy-4-oxo-3-hydroanthracen-2-yl)-3-oxobutanamyl-[acp] => 12a-deshydroxy-desmethylanthrotainin + a soluble [acyl-carrier protein] + H+ (RXN-16578)
   enzyme: 12a-deshydroxy-desmethylanthrotainin thioesterase [Penicillium aethiopicum], encoded by VrtG (D7PHZ8)
4. 12a-deshydroxy-desmethylanthrotainin + NADPH + H+ + oxygen => desmethylanthrotainin + NADP+ + H2O (EC 1.14.13.-; RXN-16579)
   enzyme: 12a-deshydroxy-desmethylanthrotainin 12a-hydroxylase [Penicillium aethiopicum], encoded by VrtH (D7PHZ9)
5. desmethylanthrotainin + NADPH + H+ + oxygen => 5-hydroxy-desmethylanthrotainin + NADP+ + H2O (EC 1.14.13.-; RXN-16580)
   enzyme: desmethylanthrotainin 5-hydroxylase [Penicillium aethiopicum], encoded by VrtE (D7PHZ6)
6. S-adenosyl-L-methionine + 5-hydroxy-desmethylanthrotainin => 5-hydroxyanthrotainin + S-adenosyl-L-homocysteine + H+ (EC 2.1.1.-; RXN-16581)
   enzyme: 5-hydroxy-desmethylanthrotainin 8-O-methyltransferase [Penicillium aethiopicum], encoded by VrtF (D7PHZ7)
7. prenyl diphosphate + isopentenyl diphosphate => geranyl diphosphate + diphosphate (EC 2.5.1.1; GPPSYN-RXN)
   enzyme: dimethylallyltransferase [Saccharomyces cerevisiae], encoded by FPP1 (YJL167W); located in cytoplasm
   enzyme: dimethylallyltransferase [Homo sapiens], encoded by FDPS (P14324); cofactors: Mg2+
   enzyme: geranyl pyrophosphate synthase [Hevea brasiliensis], encoded by hbgg (Q94ID7)
   enzyme: geranyl diphosphate synthase [Penicillium aethiopicum], encoded by VrtD (D7PHZ5)
   enzyme: geranylpyrophosphate synthase [Arabidopsis thaliana], encoded by GPPS (At2g34630); located in chloroplast
   enzyme: dimethylallyltranstransferase [Methanothermobacter marburgensis], encoded by idsA (MTBMA_c05390); activated by Mn2+ (allosteric), Mg2+ (allosteric)
   enzyme: geranyl pyrophosphate synthase [Mentha x piperita], encoded by GPPS-lsu (Q9SBR3) + GPPS-ssu (Q9SBR4); inhibited by zoledronate (competitive), pamidronate, minodronate (competitive), alendronate, herbicide 14A, risedronate
   enzyme: geranyl diphosphate synthase, gene not recorded (protein GPPS.SSU + GPPS.LSU)
   enzyme: geranyl diphosphate synthase, gene not recorded (protein stellata-2,6,19-triene synthase); cofactors: Mg2+
   enzyme: geranyl pyrophosphate synthase [Capsicum annuum], encoded by GGPPS (P80042)
   enzyme: dimethylallyltransferase [Homo sapiens], encoded by GGPS1 (O95749)
   enzyme: dimethylallyltranstransferase [Artemisia annua], encoded by FPS1 (CTI12_AA043570)
   enzyme: dimethylallyltranstransferase [Arabidopsis thaliana], encoded by FPS1 (At5g47770)
   enzyme: geranyl diphosphate synthase [Escherichia coli], encoded by ispA (b0421); cofactors: Mg2+; inhibited by iodoacetamide; located in cytosol
   enzyme: geranyl diphosphate synthase [Ips pini], encoded by GPPS (Q58GE8)
   enzyme: geranyl diphosphate synthase [Clarkia breweri], encoded by GPPS.LSU, GPPS.SSU
   enzyme: geranyl diphosphate synthase [Aspergillus stellatus], encoded by Stl-SS
8. 5-hydroxyanthrotainin + geranyl diphosphate => previridicatumtoxin + diphosphate (EC 2.5.1.-; RXN-16582)
   enzyme: 5-hydroxyanthrotainin geranyltransferase [Penicillium aethiopicum], encoded by VrtC (D7PHZ4); activated by Mn2+; inhibited by Zn2+
   follows step 6
9. previridicatumtoxin + a reduced [NADPH-hemoprotein reductase] + oxygen => viridicatumtoxin + an oxidized [NADPH-hemoprotein reductase] + 2 H2O (EC 1.14.19.-; RXN-16575)
   enzyme: viridicatumtoxin synthase [Penicillium aethiopicum], encoded by VrtK

Genes (23): VrtB, VrtA, VrtG, VrtH, VrtE, VrtF, FPP1, FDPS, hbgg, VrtD, GPPS, idsA, GPPS-lsu, GPPS-ssu, GGPPS, GGPS1, FPS1, ispA, GPPS.LSU, GPPS.SSU, Stl-SS, VrtC, VrtK

Identifier: PWY-7659
Pathway class: Polyketide Biosynthesis; Toxin Biosynthesis
Expected taxonomic range: Fungi
